Organism: Enterobacter sp. (strain 638)

Member: Thiazole synthase, gene thiG (Ent638_0203), UniProt A4W5B3, EC 2.8.1.10
  [ThiS sulfur-carrier protein]-C-terminal-Gly-aminoethanethioate + 2-iminoacetate + 1-deoxy-D-xylulose 5-phosphate = [ThiS sulfur-carrier protein]-C-terminal Gly-Gly + 2-[(2R,5Z)-2-carboxy-4-methylthiazol-5(2H)-ylidene]ethyl phosphate + 2 H2O + H(+) [RHEA:26297]
  Location: Cytoplasm
  Evidence for the pathway: by sequence model

Sub-pathway: 4-methyl-5-(2-phosphoethyl)-thiazole from 5-(2-hydroxyethyl)-4-methylthiazole
Step 1 of 1: Hydroxyethylthiazole kinase, gene thiM (Ent638_2711), UniProt A4WCE6, EC 2.7.1.50
  5-(2-hydroxyethyl)-4-methylthiazole + ATP = 4-methyl-5-(2-phosphooxyethyl)-thiazole + ADP + H(+) [RHEA:24212]
  Cofactors: Mg(2+)
  Function: Catalyzes the phosphorylation of the hydroxyl group of 4-methyl-5-beta-hydroxyethylthiazole (THZ).
  Evidence for the pathway: by sequence model

Sub-pathway: thiamine phosphate from 4-amino-2-methyl-5-diphosphomethylpyrimidine and 4-methyl-5-(2-phosphoethyl)-thiazole
Step 1 of 1: Thiamine-phosphate synthase, gene thiE (Ent638_0206), UniProt A4W5B6, EC 2.5.1.3
  2-[(2R,5Z)-2-carboxy-4-methylthiazol-5(2H)-ylidene]ethyl phosphate + 4-amino-2-methyl-5-(diphosphooxymethyl)pyrimidine + 2 H(+) = thiamine phosphate + CO2 + diphosphate [RHEA:47844]
  2-(2-carboxy-4-methylthiazol-5-yl)ethyl phosphate + 4-amino-2-methyl-5-(diphosphooxymethyl)pyrimidine + 2 H(+) = thiamine phosphate + CO2 + diphosphate [RHEA:47848]
  4-methyl-5-(2-phosphooxyethyl)-thiazole + 4-amino-2-methyl-5-(diphosphooxymethyl)pyrimidine + H(+) = thiamine phosphate + diphosphate [RHEA:22328]
  Cofactors: Mg(2+)
  Function: Condenses 4-methyl-5-(beta-hydroxyethyl)thiazole monophosphate (THZ-P) and 2-methyl-4-amino-5-hydroxymethyl pyrimidine pyrophosphate (HMP-PP) to form thiamine monophosphate (TMP).
  Evidence for the pathway: by sequence model

Pathway: thiamine diphosphate biosynthesis (cofactor biosynthesis) in Enterobacter sp. (strain 638).
